Reaction class: C1a-C2a:*-*:C2b-C2b; C2b-C1b:*-*:C2b+C5a-C2b+C5a
KEGG reaction class RC01857 (atom-type changes at the reaction centre, the different atoms and the matched atoms)

Substrate-product pairs:
Crotonoyl-CoA / Vinylacetyl-CoA

Reactions:
Vinylacetyl-CoA <=> Crotonoyl-CoA (R03031)

Pathways:
Butanoate metabolism (rn00650)
Metabolic pathways (rn01100)

Orthologs:
4-hydroxybutyryl-CoA dehydratase / vinylacetyl-CoA-Delta-isomerase [EC:4.2.1.120 5.3.3.3] (K14534)
